MNXR123715: 4alpha-methyl-zymosterol 4-hydroxylase

Reaction: 4alpha-methylzymosterol (MNXM1104216) + 2 a reduced b-type cytochrome (MNXM726611) + O2 (MNXM735438) = 2 an oxidized b-type cytochrome (MNXM726594) + 4alpha-hydroxymethylzymosterol (MNXM741158) + H2O (WATER)
Not balanced or not checked.
Compounds:
- 4alpha-methylzymosterol (MNXM1104216; chebi:1949), C28H46O, charge 0, SMILES CC(C)=CCC[C@@H](C)[C@H]1CC[C@H]2C3=C(CC[C@]12C)[C@@]1(C)CC[C@H](O)[C@@H](C)[C@@H]1CC3
- a reduced b-type cytochrome (MNXM726611; metacycM:Cytochromes-B-Reduced), C34H30FeN4O4*, charge -2, SMILES [*][Fe-2]123N4C5=CC6=[N+]1C(=CC1=C(C=C)C(C)=C(C=C7C(C)=C(CCC(=O)[O-])C(=[N+]72)C=C4C(CCC(=O)[O-])=C5C)N13)C(C)=C6C=C
- O2 (MNXM735438; chebi:15379), O2, charge 0, SMILES O=O
- an oxidized b-type cytochrome (MNXM726594; metacycM:Cytochromes-B-Oxidized), C34H30FeN4O4*, charge -1, SMILES [*][Fe-]123N4C5=CC6=[N+]1C(=CC1=C(C=C)C(C)=C(C=C7C(C)=C(CCC(=O)[O-])C(=[N+]72)C=C4C(CCC(=O)[O-])=C5C)N13)C(C)=C6C=C
- 4alpha-hydroxymethylzymosterol (MNXM741158; chebi:146130), C28H46O2, charge 0, SMILES CC(C)=CCC[C@@H](C)[C@H]1CC[C@H]2C3=C(CC[C@]12C)[C@@]1(C)CC[C@H](O)[C@@H](CO)[C@@H]1CC3
- H2O (WATER; mnx:WATER), H2O, charge 0, SMILES [H]O[H]

The same reaction in each source database:
- MetaCyc RXN66-315 (4alpha-methyl-zymosterol 4-hydroxylase): 4alpha-methyl-zymosterol + 2 a ferrocytochrome b5 + dioxygen + 2 H+ => 4alpha-hydroxymethyl-5alpha-cholesta-8,24-dien-3beta-ol + 2 a ferricytochrome b5 + H2O
